arotinolol
Homo sapiens, Comparative Toxicogenomics Database, MeSH C024523

Effects on cell and tissue processes:
- arotinolol inhibits the reaction [Isoproterenol affects regulation of blood pressure], in Cardiovascular System (PMID 6200619)
- arotinolol inhibits the reaction [Norepinephrine results in increased regulation of blood pressure], in Cardiovascular System (PMID 6200619)
- arotinolol results in increased regulation of blood pressure, in Cardiovascular System (PMID 6200619)
- arotinolol inhibits the reaction [Isoproterenol results in increased regulation of heart rate], in Heart (PMID 6200619)
- arotinolol results in decreased regulation of heart rate, in Heart (PMID 6200619)
